Pathway figure: Scheme of the IL-11/STAT3/CDX2 pathway
Paper: Helicobacter pylori-Induced Signaling Pathways Contribute to Intestinal Metaplasia and Gastric Carcinogenesis. Soichiro Sue, et al. Biomed Res Int. 2015;2015:737621. PMC4441984, Figure 4
Possible Homo sapiens genes, matched automatically to the figure's text: STAT3, CDX2, STAT1, MTOR, SOCS3, SMAD7, BCL2, VEGFA
